AGL15_CONFIRMED
Arabidopsis thaliana, PlantGSEA

Confirmed target genes of transcription factor: AGL15

Collection: other

Genes (22):
- ABF3 (abscisic acid responsive elements-binding factor 3)
- ABI3 (AP2/B3-like transcriptional factor family protein)
- AGL15 (AGAMOUS-like 15)
- AGL18 (AGAMOUS-like 18)
- AT5G61590 (Integrase-type DNA-binding superfamily protein)
- CBF2 (C-repeat/DRE binding factor 2)
- DTA2 (downstream target of AGL15 2)
- FLC (K-box region and MADS-box transcription factor family protein)
- FUS3 (AP2/B3-like transcriptional factor family protein)
- GA2OX2 (gibberellin 2-oxidase)
- GA2OX6 (gibberellin 2-oxidase 6)
- GAI (GRAS family transcription factor family protein)
- GID1C (alpha/beta-Hydrolases superfamily protein)
- GRP2 (glycine rich protein 2)
- GRP2B (glycine-rich protein 2B)
- IAA30 (indole-3-acetic acid inducible 30)
- LEA7 (Late embryogenesis abundant protein (LEA) family protein)
- LEC2 (AP2/B3-like transcriptional factor family protein)
- PIL5 (phytochrome interacting factor 3-like 5)
- RAV1 (uncharacterized protein)
- RAV2 (uncharacterized protein)
- SVP (K-box region and MADS-box transcription factor family protein)
